S100A8: innate immunity interactions
Curated in InnateDB. Organism: Homo sapiens.

Aire interacts with S100A8 (physical association; S100A8 dna). chromatin immunoprecipitation assay, epithelial cell, embryonic kidney cell line, PMID 24464130
CEACAM3 interacts with S100A8 (physical association). coimmunoprecipitation, granulocyte monocyte progenitor cell, peripheral blood cell, PMID 11708798
Complex of 3 interactors (physical association). pull down, PMID 15642721
Complex of 4 interactors (physical association). mass spectrometry studies of complexes, PMID 10976885; x-ray crystallography, PMID 17553524
MBD1 interacts with S100A8 (physical association; S100A8 dna). chromatin immunoprecipitation assay, epithelial cell, embryonic kidney cell line, PMID 24464130
RAC1 physically interacts with S100A8 (physical interaction). pull down, PMID 15642721
RAC2 physically interacts with S100A8 (physical interaction). pull down, PMID 15642721
S100A8 interacts with S100A9 (physical association). two hybrid, PMID 9867828; mass spectrometry studies of complexes, PMID 10976885
S100A8 physically interacts with NCF2 (physical interaction). pull down, PMID 15642721
S100A8 physically interacts with S100A8 (physical interaction). x-ray crystallography, PMID 10771424
S100A9 physically interacts with S100A8 (physical interaction). two hybrid, PMID 20936779; pull down, PMID 10571075; pull down, PMID 12553726; x-ray crystallography, PMID 23431180